hexachlorocyclopentadiene
Daphnia magna, Comparative Toxicogenomics Database, MeSH C016488

Hexachlorocyclopentadiene results in decreased activity of protein:
- AMY (PMID 23820075)

Hexachlorocyclopentadiene results in increased expression of mRNA:
- AMY (PMID 23820075)

Hexachlorocyclopentadiene results in decreased expression of mRNA:
- TRY5 (PMID 23820075)
